phosphatidylserine biosynthesis I (MetaCyc pathway; reactions matched in BKMS-react)

1. phosphatidylcholine + L-serine = phosphatidylserine + choline
   enzyme: L-serine-phosphatidylethanolamine phosphatidyltransferase (EC 2.7.8.29) [Homo sapiens PTDSS1, PTDSS2; Mus musculus Ptdss1, Ptdss2; Arabidopsis thaliana PSS1]; phospholipase D (EC 3.1.4.4) [Homo sapiens ENPP2, PLD1, PLD2; Mus musculus Enpp2, Pld1, Pld2; Saccharomyces cerevisiae S288C SPO14; Arabidopsis thaliana PLDALPHA1, PLDALPHA2, PLDALPHA3, PLDALPHA4, PLDBETA1, PLDBETA2, PLDDELTA, PLDGAMMA1, PLDGAMMA2, PLDGAMMA3, PLDZETA1, PLPZETA2]; no enzyme assigned
   note: This type of reaction has been called the base-exchange reaction. It has been detected in bacteria, animals and a few plants |CITS: [11947113]|.; natural substrates, generic
   ids: KEGG R07377; MetaCyc RXN-10638; BRENDA BS393226
Gene names in square brackets are Swiss-Prot proteins with that EC number.